MNXR191441: reaction in the MetaNetX namespace

Reaction: arsonoacetic acid + a reduced two electron carrier = acetate + arsenous acid + Acceptor
Not balanced or not checked.

The same reaction in each source database:
- MetaCyc R425-RXN: arsonoacetate + a reduced two electron carrier + H+ => arsenous acid + acetate + an oxidized electron carrier
